Hydrochlorothiazide
Canis lupus familiaris, Comparative Toxicogenomics Database, MeSH D006852

Effects on cell and tissue processes:
- Hydrochlorothiazide promotes the reaction [Irbesartan results in decreased regulation of blood pressure], in Cardiovascular System (PMID 16306814)
